Organism: Nitratiruptor sp. (strain SB155-2)

Sub-pathway: 1-deoxy-D-xylulose 5-phosphate from D-glyceraldehyde 3-phosphate and pyruvate
Step 1 of 1: 1-deoxy-D-xylulose-5-phosphate synthase, gene dxs (NIS_0391), UniProt A6Q1Z6, EC 2.2.1.7
  D-glyceraldehyde 3-phosphate + pyruvate + H(+) = 1-deoxy-D-xylulose 5-phosphate + CO2 [RHEA:12605]
  Cofactors: Mg(2+), thiamine diphosphate
  Evidence for the pathway: by sequence model

Pathway: 1-deoxy-D-xylulose 5-phosphate biosynthesis (metabolic intermediate biosynthesis) in Nitratiruptor sp. (strain SB155-2).
